Ligand: CCL25 (TECK)
Organism: Homo sapiens

Receptors in cell-cell communication lists:
1. CCR9 (C-C chemokine receptor type 9): listed by Kirouac 2010